Reduced, Antiseptic incorporated in food
Key event 580, AOP-Wiki

Level of organisation: Population
Upstream events: Decreased, Hydrogen peroxide production
Downstream events: Abnormal, Roll change within caste

Part of:
- Decrease Glucose oxidase activity contributes to reduction of antiseptic in food and leads to colony loss/failure (AOP 86, as key event)